Pathway: heme O biosynthesis
Organism: Streptomyces coelicolor (strain ATCC BAA-471 / A3(2) / M145)

Class: Porphyrin-containing compound metabolism

Sub-pathway: heme O from protoheme
Step 1 of 1: Protoheme IX farnesyltransferase, gene ctaB (SCO1934), UniProt Q9XAC2, EC 2.5.1.141
  heme b + (2E,6E)-farnesyl diphosphate + H2O = Fe(II)-heme o + diphosphate [RHEA:28070]
  Location: Cell membrane; Multi-pass membrane protein
  Evidence for the pathway: by sequence model
